Ortholog: NADPH-dependent methylglyoxal reductase
KEGG ortholog K17741
Symbol: GRE2
EC: 1.1.1.283

[Reactions catalysed]
(S)-Lactaldehyde + NADP+ <=> Methylglyoxal + NADPH + H+ (R02260)

[Pathways]
Pyruvate metabolism (map00620)
Propanoate metabolism (map00640)
Metabolic pathways (map01100)
MAPK signaling pathway - yeast (map04011)

[Functional classification]
Enzymes > 1. Oxidoreductases > 1.1  Acting on the CH-OH group of donors > 1.1.1  With NAD+ or NADP+ as acceptor > 1.1.1.283  methylglyoxal reductase (NADPH)

[Genes in model organisms]
Saccharomyces cerevisiae (budding yeast): GRE2

[Cross-references]
COG: COG0451
GO: 0043892

[References]
Chen CN et al. Associating protein activities with their genes: rapid identification of a gene encoding a methylglyoxal reductase in the yeast Saccharomyces cerevisiae. Yeast 20:545-54 (2003) doi:10.1002/yea.979
